MNXR153169: Ceramide kinase

Reaction: ATP + N-acylsphingosine = ADP + Ceramide 1-phosphate(2-)
Not balanced or not checked.
Compounds:
- ATP (MNXM3; chebi:30616), C10H12N5O13P3, charge -4, SMILES NC1=NC=NC2=C1N=CN2[C@@H]1O[C@H](COP(=O)([O-])OP(=O)([O-])OP(=O)([O-])[O-])[C@@H](O)[C@H]1O
- N-acylsphingosine (MNXM726199; biggM:crm_cho), C19H36NO3*, charge 0, SMILES [*]C(=O)N[C@@H](CO)[C@H](O)/C=C/CCCCCCCCCCCCC
- ADP (MNXM40333; chebi:456216), C10H12N5O10P2, charge -3, SMILES NC1=NC=NC2=C1N=CN2[C@@H]1O[C@H](COP(=O)([O-])OP(=O)([O-])[O-])[C@@H](O)[C@H]1O
- Ceramide 1-phosphate(2-) (MNXM741447; biggM:crmp_cho)
EC numbers: 2.7.1.138 (ceramide kinase)

The same reaction in each source database:
- BiGG CERK_cho (Ceramide kinase): ADP C10H12N5O10P2 + H+ + Ceramide 1-phosphate(2-) = ATP C10H12N5O13P3 + N-acylsphingosine
